ADGRE2 (Homo sapiens): relations recorded in Comparative Toxicogenomics Database
This database curates links between chemicals and genes. Its gene-to-gene pairs are inferred by rule, often only because both genes are linked to the same chemical, so the cited papers may not show a direct effect.

ADGRE2 has its expression controlled by NOG [PMID 27188386]; TGFB1 [PMID 30165855].
ADGRE2 has its state changed by CXCL8 [PMID 25435355, 28238931]; HSPA1A [PMID 25435355, 31730894].
ADGRE2 is affected by 17beta-estradiol [PMID 30165855]; 3,4-dichloroaniline [PMID 24172598]; Aflatoxin B2 alpha [PMID 30157460]; all-trans-retinoic acid [PMID 33167477]; avobenzone [PMID 31016361]; benzo[a]pyrene [PMID 25435355, 27901495]; bisphenol A [PMID 36232920]; butanal [PMID 25014914, 26079696]; cadmium atom [PMID 21120746]; diuron [PMID 24172598]; dorsomorphin [PMID 27188386]; entinostat [PMID 26272509, 27188386]; heptanal [PMID 25014914]; hexanal [PMID 25014914]; methotrexate [PMID 24449571]; nickel atom [PMID 23195993, 24768652, 25583101]; octanal [PMID 25014914]; ozone [PMID 23033980]; pentanal [PMID 25014914, 26079696]; propanal [PMID 25014914, 26079696]; silicon dioxide [PMID 25351596]; sodium arsenite [PMID 28589171, 29319823]; trichostatin A [PMID 24935251]; valproic acid [PMID 23179753, 24383497, 24935251, 26272509, 27188386].